The PseudoPeptidic Cage-Anion Carrier (PPC-ClC) Family (TC 2.B.106)

Transporter Classification Database family. Class 2: Electrochemical Potential-driven Transporters; subclass 2.B: Nonribosomally synthesized porters.

The PseudoPeptidic Cage-Chloride Carrier (PPC-ClC) Family

Ignacio Alfonso and his group developed a pseudopeptidic cage (16) (see the Fig below) that shows pH-dependent chloride transport and also kills cancerous cells at acidic pH (Tapia et al. 2019). The crystal structure of the peptide showed chloride binding via H-bonding interactions in the pocket. NMR titrations showed a strong 1 : 1 association (Ka ∼ 10-4 M−1) and a weak (approx. 10-2 M−1) 1 : 2 association of the cages with chloride ions. A structure with an –F substituent and a log P value of 4.31 was the most efficient chloride transporter, functioning by a carrier mechanism. The highest chloride transport rate was observed at pH 6.2 due to the enhanced chloride binding with the protonated tertiary amine.

(a) Structures of pseudopeptidic cages. (b) Mechanism of Cl transport at pH 6.2 using pseudopeptidic cages 16c.